(5-D-ribonyl)hopane (cpd34449) in ModelSEED biochemistry

formula C35H60O4, charge 0, mass 544.857; SMILES CC(CCC1O[C@@H](O)[C@H](O)[C@@H]1O)C1CC[C@@]2(C)C1CC[C@]1(C)C2CCC2[C@@]3(C)CCCC(C)(C)C3CC[C@]21C; InChIKey AGSPYXOEGPQCDH-FUINJVNZSA-N

Synonyms: LMPR04000021; ribosyl hopane

MetaCyc CPD-14523

Formed in:
- H2O + LMPR04000012 <=> Adenine + (5-D-ribonyl)hopane (rxn45809)
Consumed in:
- (5-D-ribonyl)hopane <=> formyl hopane (rxn44566)